Chicken anemia virus VP1 negatively regulates type I interferon via targeting interferon regulatory factor 7 of the DNA-sensing pathway
Chicken anemia virus VP1 negatively regulates type I interferon via targeting interferon regulatory factor 7 of the DNA-sensing pathway. Xuelan Liu, et al. Poult Sci. 2023 Jan;102(1):102291. PMC9676400, F7

Schematic of the inhibitory effect of CAV VP1 on the cGAS-STING pathway. CAV encoded VP1 can inhibit the production of IFN-β through suppression of IRF7 activation of the cGAS-STING pathway by hampering IRF7 dimerization, resulting in reduced nuclear translocation of IRF7. This leads to the inhibition of IFN-β production, thereby enabling the immune escape of the virus in the host cell.

Automatic matches of the figure's words to Homo sapiens gene names (unchecked): TBK1, IRF7, CGAS
